SRL3 (SGD:S000001799)
Organism: Saccharomyces cerevisiae S288C
Type: Gene Ontology causal activity model

Annotated activities:
- SRL3 has RNA polymerase II cis-regulatory region sequence-specific DNA binding; input CLN2 [direct assay: PMID 23382076]
- SRL3 acts in negative regulation of G1/S transition of mitotic cell cycle [mutant phenotype: PMID 28839131]
Other statements:
- SRL3 (located in cytoplasm) [high throughput direct assay: PMID 11914276]
- SRL3 (located in nucleus) [direct assay: PMID 39819572]